Text mining of the figure suggests these Mus musculus genes: fa, Och, oh

Paper: PMC9318418
Pathway figure: PD-L1-Targeted Co-Delivery of Two Chemotherapeutics for Efficient Suppression of Skin Cancer Growth
